MNXR194142: reaction in the MetaNetX namespace

Reaction: a 1-O-(1Z-alkenyl)-sn-glycero-3-phosphoethanolamine + 1-hexadecanoyl-sn-glycero-3-phosphocholine = sn-glycerol 3-phosphocholine + 1-O-(1Z)-alkenyl-2-hexadecanoyl-sn-glycero-3-phosphoethanolamine
Not balanced or not checked.
Compounds:
- a 1-O-(1Z-alkenyl)-sn-glycero-3-phosphoethanolamine (MNXM1107282; chebi:77288), C7H15NO6P*, charge 0, SMILES [*]/C=C\OC[C@@H](O)COP(=O)([O-])OCC[NH3+]
- 1-hexadecanoyl-sn-glycero-3-phosphocholine (MNXM1107742; chebi:72998), C24H50NO7P, charge 0, SMILES CCCCCCCCCCCCCCCC(=O)OC[C@@H](O)COP(=O)([O-])OCC[N+](C)(C)C
- sn-glycerol 3-phosphocholine (MNXM1369256; chebi:16870), C8H20NO6P, charge 0, SMILES C[N+](C)(C)CCOP(=O)([O-])OC[C@H](O)CO
- 1-O-(1Z)-alkenyl-2-hexadecanoyl-sn-glycero-3-phosphoethanolamine (MNXM146817; chebi:77303), C23H45NO7P*, charge 0, SMILES [*]/C=C\OC[C@H](COP(=O)([O-])OCC[NH3+])OC(=O)CCCCCCCCCCCCCCC

The same reaction in each source database:
- Rhea 63772: a 1-O-(1Z-alkenyl)-sn-glycero-3-phosphoethanolamine + 1-hexadecanoyl-sn-glycero-3-phosphocholine = 1-O-(1Z)-alkenyl-2-hexadecanoyl-sn-glycero-3-phosphoethanolamine + sn-glycerol 3-phosphocholine
